MNXR134576: reaction in the MetaNetX namespace

Reaction: dTDP-4-oxo-3-methyl-2,6-dideoxy-beta-L-glucose (MNXM11458) = dTDP-beta-L-mycarose (MNXM735421)
Not balanced or not checked.
Compounds:
- dTDP-4-oxo-3-methyl-2,6-dideoxy-beta-L-glucose (MNXM11458; seedM:cpd04027)
- dTDP-beta-L-mycarose (MNXM735421; chebi:76814), C17H26N2O14P2, charge -2, SMILES CC1=CN([C@H]2C[C@H](O)[C@@H](COP(=O)([O-])OP(=O)([O-])O[C@@H]3C[C@@](C)(O)[C@@H](O)[C@H](C)O3)O2)C(=O)NC1=O

The same reaction in each source database:
- ModelSEED rxn03818: 2 H+ + dTDP-4-oxo-3-methyl-2,6-dideoxy-beta-L-glucose = dTDP-beta-L-mycarose
